Candidate Homo sapiens genes, from OCR of the figure and alias matching: RXRB, RXRG, RXRA

Caption: Activation of the peroxisome proliferator activator receptor-γ pathway. Regulation of several genes involved in fibrogenesis. PPAR-γ: Peroxisome proliferator activator receptor-γ; PPRE: PPAR response elements; RXR: Retinoid X receptors; L: Ligand; FA: Fatty acids.
Paper: Cellular and molecular mechanisms of intestinal fibrosis. Silvia Speca, et al. World J Gastroenterol. 2012 Jul 28;18(28):3635-3661. PMC3406417, Figure 4
Pathway figure: Activation of the peroxisome proliferator activator receptorG pathway
